Glycerol degradation via glycerol kinase pathway in Shewanella amazonensis (strain ATCC BAA-1098 / SB2B)

Class: Polyol metabolism

Sub-pathway: sn-glycerol 3-phosphate from glycerol
Step 1 of 1: Glycerol kinase, gene glpK (Sama_0341), UniProt A1S2E6, EC 2.7.1.30
  glycerol + ATP = sn-glycerol 3-phosphate + ADP + H(+) [RHEA:21644]
  Regulation: Inhibited by fructose 1,6-bisphosphate (FBP).
  Function: Key enzyme in the regulation of glycerol uptake and metabolism. Catalyzes the phosphorylation of glycerol to yield sn-glycerol 3-phosphate.
  Evidence for the pathway: by sequence model
